Reaction: acetyl-CoA:N-acetylneuraminate 4-O-acetyltransferase
KEGG reaction R01806

Equation:
Acetyl-CoA + N-Acetylneuraminate <=> CoA + N-Acetyl-4-O-acetylneuraminate

Compounds:
* CoA (C00010, C21H36N7O16P3S)
* Acetyl-CoA (C00024, C23H38N7O17P3S)
* N-Acetylneuraminate (C00270, C11H19NO9)
* N-Acetyl-4-O-acetylneuraminate (C04015, C13H21NO10)

Substrate-product pairs:
* CoA / Acetyl-CoA (RC00004)
* N-Acetylneuraminate / N-Acetyl-4-O-acetylneuraminate (RC00055)

Enzymes:
* N-acetylneuraminate 4-O-acetyltransferase (EC 2.3.1.44)

Cross-references:
* RHEA: 18308
